Cuedc2 (MGI:MGI:1914366)
GO-CAM causal activity model. Organism: Mus musculus.

Annotated activities:
- Cuedc2 acts causally upstream of or within negative regulation of cytokine production involved in inflammatory response [mutant phenotype, sequence orthology: GO_REF:0000008, PMID 24882011]
- Cuedc2 acts causally upstream of or within negative regulation of macrophage cytokine production [mutant phenotype: PMID 24882011]
- Cuedc2 has no recorded molecular function [no data found: GO_REF:0000015]